MCM21 (SGD:S000002726)
GO-CAM causal activity model. Organism: Saccharomyces cerevisiae S288C.

Annotated activities:
- MCM21 acts in establishment of mitotic sister chromatid cohesion [mutant phenotype: PMID 19730685]
- MCM21 acts in protein localization to chromosome, centromeric region (input ZIP1) [mutant phenotype: PMID 26653857]
- MCM21 acts in negative regulation of meiotic DNA double-strand break formation involved in reciprocal meiotic recombination [mutant phenotype: PMID 26653857]
- MCM21 has no recorded molecular function [no data found: GO_REF:0000015]
Other statements:
- MCM21 (located in kinetochore) [direct assay: PMID 10323865]
- MCM21 (part of COMA complex) [direct assay: PMID 14633972]